A human disease entry

Genes:
(BBS1) BBS1 (Bardet-Biedl syndrome 1)
(BBS2) BBS2 (Bardet-Biedl syndrome 2)
(BBS3) ARL6 (ARF like GTPase 6)
(BBS4) BBS4 (Bardet-Biedl syndrome 4)
(BBS5) BBS5 (Bardet-Biedl syndrome 5)
(BBS6) MKKS (MKKS centrosomal shuttling protein)
(BBS7) BBS7 (Bardet-Biedl syndrome 7)
(BBS8) TTC8 (tetratricopeptide repeat domain 8)
(BBS9) BBS9 (Bardet-Biedl syndrome 9)
(BBS10) BBS10 (Bardet-Biedl syndrome 10)
(BBS11) TRIM32 (tripartite motif containing 32)
(BBS12) BBS12 (Bardet-Biedl syndrome 12)
(BBS13) MKS1 (MKS transition zone complex subunit 1)
(BBS14) CEP290 (centrosomal protein 290)
(BBS15) WDPCP (WD repeat containing planar cell polarity effector)
(BBS16) SDCCAG8 (SHH signaling and ciliogenesis regulator SDCCAG8)
(BBS17) LZTFL1 (leucine zipper transcription factor like 1)
(BBS18) BBIP1 (BBSome interacting protein 1)
(BBS19) IFT27 (intraflagellar transport 27)
(BBS20) IFT172 (intraflagellar transport 172)
(BBS21) CFAP418 (cilia and flagella associated protein 418)
(BBS22) IFT74 (intraflagellar transport 74)

The disease described above: Bardet-Biedl syndrome
KEGG disease H00418
Category: Inherited metabolic disorder

Bardet-Biedl syndrome (BBS) is a rare autosomal recessive disorder with genetic heterogeneity characterized by defects in multiple organ systems. The main features are retinal degeneration, obesity, hypogonadism, polydactyly, renal dysfunction, and mental retardation. BBS is typified by clinical variability observed both within and between families, which can be explained in part by the presence of second-site modifiers. Recent findings in genetic research have suggested that the BBS phenotype is largely associated with ciliary dysfunction.

Classification:
Human diseases in ICD-11 classification > 20 Developmental anomalies > Multiple developmental anomalies or syndromes > LD2Y  Other specified multiple developmental anomalies or syndromes

Cross-references:
ICD-11: LD2Y
MeSH: D020788
OMIM: 209900 615981 600151 615982 615983 605231 615984 615985 615986 615987 615988 615989 615990 615991 615992 615993 615994 615995 615996 619471 617406 617119

References:
Katsanis N. The oligogenic properties of Bardet-Biedl syndrome. Hum Mol Genet 13 Spec No 1:R65-71 (2004) doi:10.1093/hmg/ddh092
Zaghloul NA and Katsanis N. Mechanistic insights into Bardet-Biedl syndrome, a model ciliopathy. J Clin Invest 119:428-37 (2009) doi:10.1172/JCI37041
Mykytyn K et al. Identification of the gene (BBS1) most commonly involved in Bardet-Biedl syndrome, a complex human obesity syndrome. Nat Genet 31:435-8 (2002) PMID:12118255 [BBS1]
Nishimura DY et al. Positional cloning of a novel gene on chromosome 16q causing Bardet-Biedl syndrome (BBS2). Hum Mol Genet 10:865-74 (2001) PMID:11285252 [BBS2]
Chiang AP et al. Comparative genomic analysis identifies an ADP-ribosylation factor-like gene as the cause of Bardet-Biedl syndrome (BBS3). Am J Hum Genet 75:475-84 (2004) PMID:15258860 [BBS3]
Katsanis N et al. BBS4 is a minor contributor to Bardet-Biedl syndrome and may also participate in triallelic inheritance. Am J Hum Genet 71:22-9 (2002) PMID:12016587 [BBS4]
Hjortshoj TD et al. Novel mutations in BBS5 highlight the importance of this gene in non-Caucasian Bardet-Biedl syndrome patients. Am J Med Genet A 146A:517-20 (2008) PMID:18203199 [BBS5]
Katsanis N et al. Mutations in MKKS cause obesity, retinal dystrophy and renal malformations associated with Bardet-Biedl syndrome. Nat Genet 26:67-70 (2000) PMID:10973251 [BBS6]
Badano JL et al. Identification of a novel Bardet-Biedl syndrome protein, BBS7, that shares structural features with BBS1 and BBS2. Am J Hum Genet 72:650-8 (2003) PMID:12567324 [BBS7]
Stoetzel C et al. BBS8 is rarely mutated in a cohort of 128 Bardet-Biedl syndrome families. J Hum Genet 51:81-84 (2006) PMID:16308660 [BBS8]
Nishimura DY et al. Comparative genomics and gene expression analysis identifies BBS9, a new Bardet-Biedl syndrome gene. Am J Hum Genet 77:1021-33 (2005) PMID:16380913 [BBS9]
Stoetzel C et al. BBS10 encodes a vertebrate-specific chaperonin-like protein and is a major BBS locus. Nat Genet 38:521-4 (2006) PMID:16582908 [BBS10]
Chiang AP et al. Homozygosity mapping with SNP arrays identifies TRIM32, an E3 ubiquitin ligase, as a Bardet-Biedl syndrome gene (BBS11). Proc Natl Acad Sci U S A 103:6287-92 (2006) PMID:16606853 [BBS11]
Stoetzel C et al. Identification of a novel BBS gene (BBS12) highlights the major role of a vertebrate-specific branch of chaperonin-related proteins in Bardet-Biedl  syndrome. Am J Hum Genet 80:1-11 (2007) PMID:17160889 [BBS12]
Leitch CC et al. Hypomorphic mutations in syndromic encephalocele genes are associated with Bardet-Biedl syndrome. Nat Genet 40:443-8 (2008) PMID:18327255 [BBS13 BBS14]
Kim SK et al. Planar cell polarity acts through septins to control collective cell movement and ciliogenesis. Science 329:1337-40 (2010) PMID:20671153 [BBS15]
Billingsley G et al. Mutational analysis of SDCCAG8 in Bardet-Biedl syndrome patients with renal involvement and absent polydactyly. Ophthalmic Genet 33:150-4 (2012) PMID:22626039 [BBS16]
Marion V et al. Exome sequencing identifies mutations in LZTFL1, a BBSome and smoothened trafficking regulator, in a family with Bardet--Biedl syndrome with situs inversus and insertional polydactyly. J Med Genet 49:317-21 (2012) PMID:22510444 [BBS17]
Scheidecker S et al. Exome sequencing of Bardet-Biedl syndrome patient identifies a null mutation in the BBSome subunit BBIP1 (BBS18). J Med Genet 51:132-6 (2014) PMID:24026985 [BBS18]
Aldahmesh MA et al. IFT27, encoding a small GTPase component of IFT particles, is mutated in a consanguineous family with Bardet-Biedl syndrome. Hum Mol Genet 23:3307-15 (2014) PMID:24488770 [BBS19]
Bujakowska KM et al. Mutations in IFT172 cause isolated retinal degeneration and Bardet-Biedl syndrome. Hum Mol Genet 24:230-42 (2015) PMID:25168386 [BBS20]
Heon E et al. Mutations in C8ORF37 cause Bardet Biedl syndrome (BBS21). Hum Mol Genet 25:2283-2294 (2016) PMID:27008867 [BBS21]
Lindstrand A et al. Copy-Number Variation Contributes to the Mutational Load of Bardet-Biedl Syndrome. Am J Hum Genet 99:318-36 (2016) PMID:27486776 [BBS22]
